An enzyme

[Reaction]
(2E,6E)-farnesyl diphosphate = zingiberene + diphosphate

[Reactions in KEGG]
trans,trans-Farnesyl diphosphate <=> Zingiberene + Diphosphate (R09525)

[Substrates]
(2E,6E)-farnesyl diphosphate

[Products]
zingiberene; diphosphate

This enzyme is zingiberene synthase.
EC 4.2.3.65
Class: Lyases > Carbon-oxygen lyases > Acting on phosphates
Systematic name: (2E,6E)-farnesyl-diphosphate diphosphate-lyase (zingiberene-forming)
Also called: alpha-zingiberene synthase; ZIS

[Orthologs]
zingiberene synthase (ZIS, K22054)

[History]
EC 4.2.3.65 created 2011

[References]
Davidovich-Rikanati R et al. Overexpression of the lemon basil alpha-zingiberene synthase gene increases both mono- and sesquiterpene contents in tomato fruit. Plant J 56:228-38 (2008) PMID:18643974
